Cytosolic Sedoheptulose 1,7 Bisphosphate (cpd30007) in ModelSEED biochemistry

Synonyms: Sedoheptulose 1,7 Bisphosphate

Formed in:
- Glycerone-phosphate + D-Erythrose4-phosphate <=> Cytosolic Sedoheptulose 1,7 Bisphosphate (rxn33866, EC 4.1.2.13)
Consumed in:
- Cytosolic Sedoheptulose 1,7 Bisphosphate <=> Phosphate + Sedoheptulose7-phosphate (rxn33874, EC 3.1.3.37)